Glycogen synthesis and degradation
Organism: Apis cerana. WikiPathways WP5630.
Classified as: glycogen metabolic pathway; glycogen degradation pathway

Glycogen is a very large, branched polymer of glucose residues. Within skeletal muscle and liver glucose is stored as glycogen. In the liver, glycogen synthesis and degradation are regulated to maintain blood-glucose levels as required to meet the needs of the organism as a whole. In contrast, in muscle, these processes are regulated to meet the energy needs of the muscle itself. 

'''Glycogen synthesis''' is, unlike its breakdown, endergonic. This means that glycogen synthesis requires the input of energy. Energy for glycogen synthesis comes from UTP, which reacts with glucose-1-phosphate, forming UDP-glucose, in reaction catalyzed by UDP-glucose pyrophosphorylase. Glycogen is synthesized from monomers of UDP-glucose by the enzyme glycogen synthase, which progressively lengthens the glycogen chain with (a1->4) bonded glucose. As glycogen synthase can only lengthen an existing chain, the protein glycogenin is needed to initiate the synthesis of glycogen. The glycogen-branching enzyme, amylo (a1->4) to (a1->6) transglycosylase, catalyzes the transfer of a terminal fragment of 6-7 glucose residues from a nonreducing end to the C-6 hydroxyl group of a glucose residue deeper into the interior of the glycogen molecule. The branching enzyme can act upon only a branch having at least 11 residues, and the enzyme may transfer to the same glucose chain or adjacent glucose chains.

'''Glycogen degradation''' consists of three steps: (1) the release of glucose 1-phosphate from glycogen, (2) the remodeling of the glycogen substrate to permit further degradation, and (3) the conversion of glucose 1-phosphate into glucose 6-phosphate for further metabolism.

Information partly derived from "Biochemistry" by Stryer and Wikipedia.

The original pathway (https://www.wikipathways.org/pathways/WP500) was lifted into Apis cerana.

Interactions (the order is not curated; it follows the arrows of the diagram):
1. cAMP -> (LOC107994770, PhKgamma, CALM1, LOC107992768, CALM3, CALM2, PHKA2, PHKG1) (dashed line)
2. (LOC107994770, PhKgamma, CALM1, LOC107992768, CALM3, CALM2, PHKA2, PHKG1) -> (PYGM, PYGB, Glyp)
3. (LOC107994770, PhKgamma, CALM1, LOC107992768, CALM3, CALM2, PHKA2, PHKG1) -| (GlyS, GYS1)
4. Glycogen (n+1) -> Glycogen
5. Glycogen (n+1) -> D-Glucose (catalysed by LOC107995527)
6. Glycogen -> Glucose 1-phosphate (catalysed by (PYGM, PYGB, Glyp))
7. Glucose 1-phosphate -> Glucose-6-phosphate (2-) (catalysed by PGM1)
8. Glucose-6-phosphate (2-) -> [Glycolysis] (dashed line)
9. D-Glucose => Glucose-6-phosphate (2-) (catalysed by (HKDC1, HK1, HK2, HK3))
10. (LOC108000569, GSK3B) -| (GlyS, GYS1)
11. (LOC107999907, PPP2R3A, PPP2R1A, PPP2R5E, PPP2CA, LOC107994274, LOC107993101, PPP2R2A, Pp2A-29B, PPP2R4) -| (PYGM, PYGB, Glyp)
12. (LOC107999907, PPP2R3A, PPP2R1A, PPP2R5E, PPP2CA, LOC107994274, LOC107993101, PPP2R2A, Pp2A-29B, PPP2R4) -> (GlyS, GYS1)
13. Glucose-1-phosphate -> UDP-glucose (catalysed by UGP2)
14. UDP-glucose -> Glycogen (n+1) (catalysed by Gyg, (GlyS, GYS1))
15. Glycogen (n+1) -> Glycogen (promoted by AGBE)
16. Glycogen => Glucose-1-phosphate (catalysed by (PYGM, PYGL, PYGB) (itself inhibited by D-Glucose))

Genes and proteins (20): LOC107999907, LOC107994770, PYGM, GlyS, PhKgamma, LOC107992768, HKDC1, PYGL, LOC108000569, Gyg, PYGB, LOC107995527, LOC107994274, LOC107993101, HK1, Pp2A-29B, AGBE, Glyp, HK2, HK3

Metabolites: Glycogen, cAMP, Glycogen (n+1), Glucose-1-phosphate, UDP-glucose, Glucose 1-phosphate, D-Glucose, Glucose-6-phosphate (2-)

Linked pathways: Glycolysis
Diagram labels: Synthesis; Phosphorylase kinase; Degradation; Glycogen phosphorylase; Liver; Muscle; Brain; Ser/Thr protein phosphatase 2A; Hexokinase
Notes on components:
- PYGM: "PYG, muscle form" originally
- HKDC1: expression pharynx, thymus, colon, esophagus, and eye tissue
- PYGL: "PYG, liver form" originally
- PYGB: "PYG, brain form" originally
- HK1: "Hexokinase-1 (Brain)" originally
- HK2: "Hexokinase-2 (muscle)" originally
- HK3: predominant hexokinase in myeloid cells, particularly granulocytes. "Hexokinase-3" originally.
References:
- Kakeru Yokoi et al. (2025) Comprehensive expression data for two honey bee species, Apis mellifera and Apis cerana japonica Scientific Data. DOI 10.1038/s41597-025-05279-z
- Moses SW et al. (1972) Glycogen metabolism in the normal red blood cell. Blood. PMID 5083874
- Salway, Jack G (2016) Metabolism at a Glance John Wiley & Sons. ISBN 9780470674710